CKB (creatine kinase B)
Homo sapiens, PhosphoSitePlus kinase-substrate dataset

Notation: residue and position, then seven residues on each side, with modifiable residues in lower case

Substrates (1):
- BCAR1 (BCAR1 scaffold protein, Cas family member): Y327 PLLREEtyDVPPAFA (in vivo and in vitro)
